MicroRNA networks balancing fibrotic and protective signaling in the TM
Epigenetics of glaucoma in the trabecular meshwork. Zhihao Liu, et al. Clin Epigenetics. 2026;18(NA). PMC12837036, F3

MicroRNA networks balancing fibrotic and protective signaling in the TM. A schematic comparison of miRNA networks in physiological versus glaucomatous TM is presented. In the physiological TM (left panel), protective miRNAs, such as the miR-29 family (miR-29b/c), miR-200c-3p, miR-181a, miR-1298, miR-483-3p, and miR-137, inhibit TGF-β/Smad and Src–YAP/TAZ signaling pathways, thereby limiting the expression of ECM genes. This regulation ensures balanced ECM turnover, normal TM stiffness, and standard outflow resistance and IOP. Conversely, in glaucomatous TM (right panel), there is an upregulation of profibrotic and pro-contractile miRNAs, including miR-143/145, miR-21-5p, and miR-210-3p. This upregulation enhances TGF-β/Smad and RhoA/ROCK signaling pathways, promoting the expression of collagen and fibronectin. Consequently, this leads to TM fibrosis, increased tissue stiffness, and elevated outflow resistance and IOP

Candidate Homo sapiens genes, from OCR of the figure and alias matching: MIR1298, SMAD4, RHOA
